Electrospun membranes with random and aligned pECM structures were fabricated via coaxial electrospinning
Aligned nanofibers in biomimetic periosteal extracellular matrix/poly(ε-caprolactone) membranes enhance bone regeneration via the ITGB1/PI3K/AKT pathway. Zhuohao Wen, et al. Regen Biomater. 2025;12(NA). PMC12582390, F1

Electrospun membranes with random and aligned pECM structures were fabricated via coaxial electrospinning. The aligned pECM topology enhanced BMSC adhesion and osteogenic differentiation via the ITGB1/PI3K/AKT signaling pathway, ultimately facilitating bone regeneration
